Glutamate Metabolism in Shigella flexneri 2a str. 301
Subsystem of iSF_1195, a genome-scale metabolic model of Shigella flexneri 2a str. 301. It holds 6 reactions and 10 genes.

1. Glutaminase, EC 6.3.5.2, 4.3.3.6, 6.3.5.5, 1.4.7.1, 6.3.5.4, 3.5.1.2, 6.3.4.2, 1.4.1.13, 3.5.1.38
   L-Glutamine + H2O -> L-Glutamate + Ammonium  (periplasm)
   Genes: ansB [SF2954]

2. Glutamine synthetase, EC 6.3.1.2
   ATP + L-Glutamate + Ammonium -> ADP + L-Glutamine + H+ + Phosphate  (cytosol)
   Genes: glnA [SF3940] or SF1302

3. Glutaminase, EC 6.3.5.2, 4.3.3.6, 6.3.5.5, 1.4.7.1, 6.3.5.4, 3.5.1.2, 6.3.4.2, 1.4.1.13, 3.5.1.38
   L-Glutamine + H2O -> L-Glutamate + Ammonium  (cytosol)
   Genes: pabB [SF1416] or ybaS [SF0430] or yneH [SF1569]

4. Glutamate Decarboxylase, EC 4.1.1.15
   L-Glutamate + H+ -> 4-Aminobutanoate + CO2  (cytosol)
   Genes: gadB [SF1734]

5. Glutamate dehydrogenase (NADP), EC 1.4.1.13, 1.4.1.3, 1.4.1.4
   L-Glutamate + H2O + NADP+ <-> 2-Oxoglutarate + H+ + NADPH + Ammonium  (cytosol)
   Genes: gdhA [SF1462]

6. Glutamate synthase (NADPH), EC 1.4.1.13
   2-Oxoglutarate + L-Glutamine + H+ + NADPH -> 2 L-Glutamate + NADP+  (cytosol)
   Genes: gltB [SF3252] and gltD [SF3253]

Genes: glnA, SF1302, gadB, gdhA, pabB, ybaS, yneH, ansB, gltB, gltD